Organism: Homo sapiens

Regulation collected from pathway and interaction resources:
JUN (Transcription factor Jun) activates [this gene product] [HINT, KEGG, Wang; PMID 25609649, 29020630, 33961781, 35271311]
CSNK2A1 (Casein kinase II subunit alpha) activates [this gene product] [PhosphoSite, SIGNOR, iPTMnet; PMID 16687504, 17241283]
Signalling regulators without a cited paper, each activates [this gene product]: AHR, ARF4, BDNF, COPS5, DDIT3, EDN1, ELANE, FASLG, IFNB1, IL17A, IL18, IL1B, IL2, IL6, JDP2, MAPK1, NELFB, PKD1, PLD2, PRL, REG4, SPP1, TH, TNF, ZCCHC12 [Wang]
Signalling regulators without a cited paper, each inhibits [this gene product]: IL10, ILK [Wang]
[this gene product]+JUN complex induces transcription of [this gene product] [ExTRI, GEREDB, NTNU.Curated; PMID 1741260, 1922060, 21820506, 7862446]
[this gene product]+JUNB complex induces transcription of [this gene product] [ExTRI, GEREDB, NTNU.Curated; PMID 1741260, 1922060, 21820506, 7862446]
[this gene product]+JUND complex induces transcription of [this gene product] [ExTRI, GEREDB, NTNU.Curated; PMID 1741260, 1922060, 21820506, 7862446]
FOSL1+JUN complex induces transcription of [this gene product] [ExTRI, GEREDB, NTNU.Curated; PMID 1741260, 1922060, 21820506, 7862446]
FOSL1+JUNB complex induces transcription of [this gene product] [ExTRI, GEREDB, NTNU.Curated; PMID 1741260, 1922060, 21820506, 7862446]
FOSL1+JUND complex induces transcription of [this gene product] [ExTRI, GEREDB, NTNU.Curated; PMID 1741260, 1922060, 21820506, 7862446]
FOSL2+JUN complex induces transcription of [this gene product] [ExTRI, GEREDB, NTNU.Curated; PMID 1741260, 1922060, 21820506, 7862446]
FOSL2+JUNB complex induces transcription of [this gene product] [ExTRI, GEREDB, NTNU.Curated; PMID 1741260, 1922060, 21820506, 7862446]
FOSL2+JUND complex induces transcription of [this gene product] [ExTRI, GEREDB, NTNU.Curated; PMID 1741260, 1922060, 21820506, 7862446]
FOS+JUN complex induces transcription of [this gene product] [ExTRI, GEREDB, NTNU.Curated; PMID 1741260, 1922060, 21820506, 7862446]
FOS+JUNB complex induces transcription of [this gene product] [ExTRI, GEREDB, NTNU.Curated; PMID 1741260, 1922060, 21820506, 7862446]
FOS+JUND complex induces transcription of [this gene product] [ExTRI, GEREDB, NTNU.Curated; PMID 1741260, 1922060, 21820506, 7862446]
JUN complex induces transcription of [this gene product] [ExTRI, GEREDB, NTNU.Curated; PMID 1741260, 1922060, 21820506, 7862446]
JUNB complex induces transcription of [this gene product] [ExTRI, GEREDB, NTNU.Curated; PMID 1741260, 1922060, 21820506, 7862446]
JUNB+JUND complex induces transcription of [this gene product] [ExTRI, GEREDB, NTNU.Curated; PMID 1741260, 1922060, 21820506, 7862446]
JUND complex induces transcription of [this gene product] [ExTRI, GEREDB, NTNU.Curated; PMID 1741260, 1922060, 21820506, 7862446]
JUN+JUNB complex induces transcription of [this gene product] [ExTRI, GEREDB, NTNU.Curated; PMID 1741260, 1922060, 21820506, 7862446]
JUN+JUND complex induces transcription of [this gene product] [ExTRI, GEREDB, NTNU.Curated; PMID 1741260, 1922060, 21820506, 7862446]
CREB1 (Cyclic AMP-responsive element-binding protein 1) induces transcription of [this gene product] [ExTRI, GEREDB, HOCOMOCO, KEGG, NTNU.Curated, Pavlidis2021, DoRothEA confidence C; PMID 11739600, 22649236]
FOS (Protein c-Fos) induces transcription of [this gene product] [ARACNe-GTEx, ExTRI, GEREDB, KEGG, PAZAR, DoRothEA confidence D; PMID 1741260, 22349397]
SRF (Serum response factor) induces transcription of [this gene product] [ENCODE-proximal, ExTRI, GEREDB, NTNU.Curated, Pavlidis2021, ReMap, DoRothEA confidence D; PMID 10925151, 22649236]
AR (Androgen receptor) regulates transcription of [this gene product] [HTRIdb; PMID 20610535]
CEBPA (CCAAT/enhancer-binding protein alpha) induces transcription of [this gene product] [ExTRI, NTNU.Curated; PMID 21820506]
ESR1 (Estrogen receptor) induces transcription of [this gene product] [ExTRI, NTNU.Curated; PMID 19574399]
[this gene product] ([this gene product]) represses transcription of [this gene product] [ExTRI, NTNU.Curated; PMID 1741260]
RELA (Transcription factor p65) induces transcription of [this gene product] [HTRI, HTRIdb, DoRothEA confidence D; PMID 20018891]
SP1 (Transcription factor Sp1) induces transcription of [this gene product] [ExTRI, NTNU.Curated; PMID 21820506]
STAT6 (Signal transducer and activator of transcription 6) induces transcription of [this gene product] [TRRUST, DoRothEA confidence D; PMID 18342537]
Phosphorylation at Ser27 by CSNK2A1 [PhosphoSite, SIGNOR; PMID 17241283]
Binding partners, no direction known: ATF2 [HINT, HuRI, IntAct; PMID 33961781, 32296183]; CREB3 [KEGG]; CREB5 [HINT, HuRI; PMID 33961781]; [this gene product] [HINT, NetPath; PMID 28981703, 32542236, 18048365]; JUNB [BioGRID, HINT, HPRD, HuRI, IntAct, NetPath, SPIKE; PMID 35211278, 33961781, 12371906, 32296183, 18048365, 10933390]; JUND [CancerCellMap, Cui2007, HINT, HPRD, NetPath, SPIKE, Wang; PMID 10942775, 28981703, 33961781, 36039764]; SMAD3 [NetPath, Wang; PMID 10942775]; SMAD4 [NetPath, Wang; PMID 10942775]

Intercellular roles and location: intracellular
NetPath pathways: B cell receptor (BCR); Corticotropin-releasing hormone (CRH); Transforming growth factor beta (TGF-beta) receptor

Target: FOSB
Identifier: P53539
Protein name: Protein FosB